MNXR169849: alcohol sulfotransferase

Reaction: adenosine 3',5'-bisphosphate (MNXM1103458) + (24S)-hydroxycholesterol 3-sulfate (MNXM163025) + H(+) (MNXM1) = (24S)-hydroxycholesterol (MNXM1103818) + 3'-phosphoadenylyl sulfate (MNXM1104555)
Mass and charge balanced.
Compounds:
- adenosine 3',5'-bisphosphate (MNXM1103458; chebi:58343), C10H11N5O10P2, charge -4, SMILES NC1=NC=NC2=C1N=CN2[C@@H]1O[C@H](COP(=O)([O-])[O-])[C@@H](OP(=O)([O-])[O-])[C@H]1O
- (24S)-hydroxycholesterol 3-sulfate (MNXM163025; chebi:136567), C27H45O5S, charge -1, SMILES CC(C)[C@@H](O)CC[C@@H](C)[C@H]1CC[C@H]2[C@@H]3CC=C4C[C@@H](OS(=O)(=O)[O-])CC[C@]4(C)[C@H]3CC[C@]12C
- H(+) (MNXM1; mnx:PROTON), H, charge 1, SMILES [H+]
- (24S)-hydroxycholesterol (MNXM1103818; chebi:34310), C27H46O2, charge 0, SMILES CC(C)[C@@H](O)CC[C@@H](C)[C@H]1CC[C@H]2[C@@H]3CC=C4C[C@@H](O)CC[C@]4(C)[C@H]3CC[C@]12C
- 3'-phosphoadenylyl sulfate (MNXM1104555; chebi:58339), C10H11N5O13P2S, charge -4, SMILES NC1=NC=NC2=C1N=CN2[C@@H]1O[C@H](COP(=O)([O-])OS(=O)(=O)[O-])[C@@H](OP(=O)([O-])[O-])[C@H]1O
EC numbers: 2.8.2.2 (alcohol sulfotransferase)

The same reaction in each source database:
- Rhea 52348: (24S)-hydroxycholesterol + 3'-phosphoadenylyl sulfate = (24S)-hydroxycholesterol 3-sulfate + adenosine 3',5'-bisphosphate + H(+)
- SABIO-RK 15401: 3'-Phosphoadenylyl sulfate + 24(S)-Hydroxycholesterol = H+ + Adenosine 3',5'-bisphosphate + (24S)-Hydroxycholesterol 3-sulfate
